potassium chromate(VI) (part 8 of 10)
Homo sapiens, Comparative Toxicogenomics Database, MeSH C027373

- [potassium chromate(VI) co-treated with epigallocatechin gallate] results in increased expression of RP9 mRNA (PMID 22079256)
- [potassium chromate(VI) co-treated with epigallocatechin gallate] results in decreased expression of RPGRIP1L mRNA (PMID 22079256)
- [potassium chromate(VI) co-treated with epigallocatechin gallate] results in increased expression of RPL10 mRNA (PMID 22079256)
- [potassium chromate(VI) co-treated with epigallocatechin gallate] results in increased expression of RPL13 mRNA (PMID 22079256)
- [potassium chromate(VI) co-treated with epigallocatechin gallate] results in increased expression of RPL14 mRNA (PMID 22079256)
- [potassium chromate(VI) co-treated with epigallocatechin gallate] results in increased expression of RPL18A mRNA (PMID 22079256)
- [potassium chromate(VI) co-treated with epigallocatechin gallate] results in increased expression of RPL27A mRNA (PMID 22079256)
- [potassium chromate(VI) co-treated with epigallocatechin gallate] results in increased expression of RPL27AP6 mRNA (PMID 22079256)
- [potassium chromate(VI) co-treated with epigallocatechin gallate] results in increased expression of RPL28 mRNA (PMID 22079256)
- [potassium chromate(VI) co-treated with epigallocatechin gallate] results in increased expression of RPL34 mRNA (PMID 22079256)
- [potassium chromate(VI) co-treated with epigallocatechin gallate] results in increased expression of RPL37 mRNA (PMID 22079256)
- [potassium chromate(VI) co-treated with epigallocatechin gallate] results in increased expression of RPL37A mRNA (PMID 22079256)
- [potassium chromate(VI) co-treated with epigallocatechin gallate] results in decreased expression of RPL39L mRNA (PMID 22079256)
- [potassium chromate(VI) co-treated with epigallocatechin gallate] results in increased expression of RPL5 mRNA (PMID 22079256)
- [potassium chromate(VI) co-treated with epigallocatechin gallate] results in increased expression of RPP25 mRNA (PMID 22079256)
- [potassium chromate(VI) co-treated with epigallocatechin gallate] results in increased expression of RPS3A mRNA (PMID 22079256)
- [potassium chromate(VI) co-treated with epigallocatechin gallate] results in decreased expression of RPS6KA3 mRNA (PMID 22079256)
- [potassium chromate(VI) co-treated with epigallocatechin gallate] results in decreased expression of RPS6KA5 mRNA (PMID 22079256)
- [potassium chromate(VI) co-treated with epigallocatechin gallate] results in decreased expression of RPS6KC1 mRNA (PMID 22079256)
- [potassium chromate(VI) co-treated with epigallocatechin gallate] results in increased expression of RPSAP15 mRNA (PMID 22079256)
- [potassium chromate(VI) co-treated with epigallocatechin gallate] results in decreased expression of RPTOR mRNA (PMID 22079256)
- [potassium chromate(VI) co-treated with epigallocatechin gallate] results in decreased expression of RPUSD3 mRNA (PMID 22079256)
- [potassium chromate(VI) co-treated with epigallocatechin gallate] results in increased expression of RPUSD4 mRNA (PMID 22079256)
- [potassium chromate(VI) co-treated with epigallocatechin gallate] results in increased expression of RRH mRNA (PMID 22079256)
- [potassium chromate(VI) co-treated with epigallocatechin gallate] results in increased expression of RRP8 mRNA (PMID 22079256)
- [potassium chromate(VI) co-treated with epigallocatechin gallate] results in increased expression of RSRC2 mRNA (PMID 22079256)
- [potassium chromate(VI) co-treated with epigallocatechin gallate] results in decreased expression of RTKN2 mRNA (PMID 22079256)
- [potassium chromate(VI) co-treated with epigallocatechin gallate] results in decreased expression of RTL3 mRNA (PMID 22079256)
- [potassium chromate(VI) co-treated with epigallocatechin gallate] results in decreased expression of RTN4IP1 mRNA (PMID 22079256)
- [potassium chromate(VI) co-treated with epigallocatechin gallate] results in decreased expression of RTTN mRNA (PMID 22079256)
- [potassium chromate(VI) co-treated with epigallocatechin gallate] results in decreased expression of RUFY1 mRNA (PMID 22079256)
- [potassium chromate(VI) co-treated with epigallocatechin gallate] results in decreased expression of RUNX2 mRNA (PMID 22079256)
- [potassium chromate(VI) co-treated with epigallocatechin gallate] results in decreased expression of RWDD2A mRNA (PMID 22079256)
- [potassium chromate(VI) co-treated with epigallocatechin gallate] results in decreased expression of S100A3 mRNA (PMID 22079256)
- [potassium chromate(VI) co-treated with epigallocatechin gallate] results in decreased expression of S100PBP mRNA (PMID 22079256)
- [potassium chromate(VI) co-treated with epigallocatechin gallate] results in decreased expression of SACM1L mRNA (PMID 22079256)
- [potassium chromate(VI) co-treated with epigallocatechin gallate] results in increased expression of SAFB2 mRNA (PMID 22079256)
- [potassium chromate(VI) co-treated with epigallocatechin gallate] results in decreased expression of SAMD9 mRNA (PMID 22079256)
- [potassium chromate(VI) co-treated with epigallocatechin gallate] results in decreased expression of SAMD9L mRNA (PMID 22079256)
- [potassium chromate(VI) co-treated with epigallocatechin gallate] results in decreased expression of SANBR mRNA (PMID 22079256)
- [potassium chromate(VI) co-treated with epigallocatechin gallate] results in increased expression of SAP18 mRNA (PMID 22079256)
- [potassium chromate(VI) co-treated with epigallocatechin gallate] results in decreased expression of SASH1 mRNA (PMID 22079256)
- [potassium chromate(VI) co-treated with epigallocatechin gallate] results in decreased expression of SASS6 mRNA (PMID 22079256)
- [potassium chromate(VI) co-treated with epigallocatechin gallate] results in increased expression of SAT1 mRNA (PMID 22079256)
- [potassium chromate(VI) co-treated with epigallocatechin gallate] results in increased expression of SAT2 mRNA (PMID 22079256)
- [potassium chromate(VI) co-treated with epigallocatechin gallate] results in decreased expression of SAYSD1 mRNA (PMID 22079256)
- [potassium chromate(VI) co-treated with epigallocatechin gallate] results in decreased expression of SCAI mRNA (PMID 22079256)
- [potassium chromate(VI) co-treated with epigallocatechin gallate] results in increased expression of SCAND3 mRNA (PMID 22079256)
- [potassium chromate(VI) co-treated with epigallocatechin gallate] results in decreased expression of SCAPER mRNA (PMID 22079256)
- [potassium chromate(VI) co-treated with epigallocatechin gallate] results in increased expression of SCD mRNA (PMID 22079256)
- [potassium chromate(VI) co-treated with epigallocatechin gallate] results in decreased expression of SCLY mRNA (PMID 22079256)
- [potassium chromate(VI) co-treated with epigallocatechin gallate] results in increased expression of SCML1 mRNA (PMID 22079256)
- [potassium chromate(VI) co-treated with epigallocatechin gallate] results in decreased expression of SCRN3 mRNA (PMID 22079256)
- [potassium chromate(VI) co-treated with epigallocatechin gallate] results in increased expression of SCRT1 mRNA (PMID 22079256)
- [potassium chromate(VI) co-treated with epigallocatechin gallate] results in decreased expression of SCYL3 mRNA (PMID 22079256)
- [potassium chromate(VI) co-treated with epigallocatechin gallate] results in decreased expression of SDHAF2 mRNA (PMID 22079256)
- [potassium chromate(VI) co-treated with epigallocatechin gallate] results in decreased expression of SEC14L1 mRNA (PMID 22079256)
- [potassium chromate(VI) co-treated with epigallocatechin gallate] results in decreased expression of SEC22A mRNA (PMID 22079256)
- [potassium chromate(VI) co-treated with epigallocatechin gallate] results in increased expression of SELENON mRNA (PMID 22079256)
- [potassium chromate(VI) co-treated with epigallocatechin gallate] results in increased expression of SELPLG mRNA (PMID 22079256)
- [potassium chromate(VI) co-treated with epigallocatechin gallate] results in decreased expression of SEMA6D mRNA (PMID 22079256)
- [potassium chromate(VI) co-treated with epigallocatechin gallate] results in decreased expression of SENP7 mRNA (PMID 22079256)
- [potassium chromate(VI) co-treated with epigallocatechin gallate] results in decreased expression of SERAC1 mRNA (PMID 22079256)
- [potassium chromate(VI) co-treated with epigallocatechin gallate] results in decreased expression of SERPINB1 mRNA (PMID 22079256)
- [potassium chromate(VI) co-treated with epigallocatechin gallate] results in decreased expression of SERPINB9 mRNA (PMID 22079256)
- [potassium chromate(VI) co-treated with epigallocatechin gallate] results in increased expression of SERTAD1 mRNA (PMID 22079256)
- [potassium chromate(VI) co-treated with epigallocatechin gallate] results in increased expression of SERTAD2 mRNA (PMID 22079256)
- [potassium chromate(VI) co-treated with epigallocatechin gallate] results in decreased expression of SERTAD3 mRNA (PMID 22079256)
- [potassium chromate(VI) co-treated with epigallocatechin gallate] results in decreased expression of SESTD1 mRNA (PMID 22079256)
- [potassium chromate(VI) co-treated with epigallocatechin gallate] results in increased expression of SF1 mRNA (PMID 22079256)
- [potassium chromate(VI) co-treated with epigallocatechin gallate] results in increased expression of SF3B4 mRNA (PMID 22079256)
- [potassium chromate(VI) co-treated with epigallocatechin gallate] results in decreased expression of SFMBT1 mRNA (PMID 22079256)
- [potassium chromate(VI) co-treated with epigallocatechin gallate] results in increased expression of SFRS16 mRNA (PMID 22079256)
- [potassium chromate(VI) co-treated with epigallocatechin gallate] results in increased expression of SGK1 mRNA (PMID 22079256)
- [potassium chromate(VI) co-treated with epigallocatechin gallate] results in decreased expression of SGMS1 mRNA (PMID 22079256)
- [potassium chromate(VI) co-treated with epigallocatechin gallate] results in decreased expression of SGO2 mRNA (PMID 22079256)
- [potassium chromate(VI) co-treated with epigallocatechin gallate] results in decreased expression of SH2D4A mRNA (PMID 22079256)
- [potassium chromate(VI) co-treated with epigallocatechin gallate] results in decreased expression of SH3PXD2B mRNA (PMID 22079256)
- [potassium chromate(VI) co-treated with epigallocatechin gallate] results in decreased expression of SHLD2 mRNA (PMID 22079256)
- [potassium chromate(VI) co-treated with epigallocatechin gallate] results in decreased expression of SHMT1 mRNA (PMID 22079256)
- [potassium chromate(VI) co-treated with epigallocatechin gallate] results in decreased expression of SHOC2 mRNA (PMID 22079256)
- [potassium chromate(VI) co-treated with epigallocatechin gallate] results in decreased expression of SHTN1 mRNA (PMID 22079256)
- [potassium chromate(VI) co-treated with epigallocatechin gallate] results in increased expression of SIDT2 mRNA (PMID 22079256)
- [potassium chromate(VI) co-treated with epigallocatechin gallate] results in decreased expression of SIGIRR mRNA (PMID 22079256)
- [potassium chromate(VI) co-treated with epigallocatechin gallate] results in increased expression of SIK1 mRNA (PMID 22079256)
- [potassium chromate(VI) co-treated with epigallocatechin gallate] results in decreased expression of SIM1 mRNA (PMID 22079256)
- [potassium chromate(VI) co-treated with epigallocatechin gallate] results in decreased expression of SIPA1L1 mRNA (PMID 22079256)
- [potassium chromate(VI) co-treated with epigallocatechin gallate] results in decreased expression of SIPA1L2 mRNA (PMID 22079256)
- [potassium chromate(VI) co-treated with epigallocatechin gallate] results in increased expression of SIX4 mRNA (PMID 22079256)
- [potassium chromate(VI) co-treated with epigallocatechin gallate] results in decreased expression of SKIC8 mRNA (PMID 22079256)
- [potassium chromate(VI) co-treated with epigallocatechin gallate] results in decreased expression of SKP2 mRNA (PMID 22079256)
- [potassium chromate(VI) co-treated with epigallocatechin gallate] results in decreased expression of SLC10A7 mRNA (PMID 22079256)
- [potassium chromate(VI) co-treated with epigallocatechin gallate] results in decreased expression of SLC16A13 mRNA (PMID 22079256)
- [potassium chromate(VI) co-treated with epigallocatechin gallate] results in decreased expression of SLC16A3 mRNA (PMID 22079256)
- [potassium chromate(VI) co-treated with epigallocatechin gallate] results in decreased expression of SLC17A5 mRNA (PMID 22079256)
- [potassium chromate(VI) co-treated with epigallocatechin gallate] results in decreased expression of SLC25A12 mRNA (PMID 22079256)
- [potassium chromate(VI) co-treated with epigallocatechin gallate] results in decreased expression of SLC25A13 mRNA (PMID 22079256)
- [potassium chromate(VI) co-treated with epigallocatechin gallate] results in increased expression of SLC25A2 mRNA (PMID 22079256)
- [potassium chromate(VI) co-treated with epigallocatechin gallate] results in decreased expression of SLC25A20 mRNA (PMID 22079256)
- [potassium chromate(VI) co-treated with epigallocatechin gallate] results in increased expression of SLC25A36 mRNA (PMID 22079256)
- [potassium chromate(VI) co-treated with epigallocatechin gallate] results in decreased expression of SLC25A46 mRNA (PMID 22079256)
- [potassium chromate(VI) co-treated with epigallocatechin gallate] results in decreased expression of SLC26A2 mRNA (PMID 22079256)
- [potassium chromate(VI) co-treated with epigallocatechin gallate] results in decreased expression of SLC27A2 mRNA (PMID 22079256)
- [potassium chromate(VI) co-treated with epigallocatechin gallate] results in decreased expression of SLC27A4 mRNA (PMID 22079256)
- [potassium chromate(VI) co-treated with epigallocatechin gallate] results in increased expression of SLC2A1 mRNA (PMID 22079256)
- [potassium chromate(VI) co-treated with epigallocatechin gallate] results in increased expression of SLC2A3 mRNA (PMID 22079256)
- [potassium chromate(VI) co-treated with epigallocatechin gallate] results in increased expression of SLC30A1 mRNA (PMID 22079256)
- [potassium chromate(VI) co-treated with epigallocatechin gallate] results in decreased expression of SLC30A4 mRNA (PMID 22079256)
- [potassium chromate(VI) co-treated with epigallocatechin gallate] results in decreased expression of SLC33A1 mRNA (PMID 22079256)
- [potassium chromate(VI) co-treated with epigallocatechin gallate] results in decreased expression of SLC35A1 mRNA (PMID 22079256)
- [potassium chromate(VI) co-treated with epigallocatechin gallate] results in decreased expression of SLC35A5 mRNA (PMID 22079256)
- [potassium chromate(VI) co-treated with epigallocatechin gallate] results in decreased expression of SLC35B2 mRNA (PMID 22079256)
- [potassium chromate(VI) co-treated with epigallocatechin gallate] results in decreased expression of SLC35D2 mRNA (PMID 22079256)
- [potassium chromate(VI) co-treated with epigallocatechin gallate] results in decreased expression of SLC35D4 mRNA (PMID 22079256)
- [potassium chromate(VI) co-treated with epigallocatechin gallate] results in decreased expression of SLC35E3 mRNA (PMID 22079256)
- [potassium chromate(VI) co-treated with epigallocatechin gallate] results in decreased expression of SLC35F5 mRNA (PMID 22079256)
- [potassium chromate(VI) co-treated with epigallocatechin gallate] results in decreased expression of SLC35G1 mRNA (PMID 22079256)
- [potassium chromate(VI) co-treated with epigallocatechin gallate] results in decreased expression of SLC38A4 mRNA (PMID 22079256)
- [potassium chromate(VI) co-treated with epigallocatechin gallate] results in decreased expression of SLC38A6 mRNA (PMID 22079256)
- [potassium chromate(VI) co-treated with epigallocatechin gallate] results in decreased expression of SLC38A9 mRNA (PMID 22079256)
- [potassium chromate(VI) co-treated with epigallocatechin gallate] results in decreased expression of SLC39A10 mRNA (PMID 22079256)
- [potassium chromate(VI) co-treated with epigallocatechin gallate] results in decreased expression of SLC40A1 mRNA (PMID 22079256)
- [potassium chromate(VI) co-treated with epigallocatechin gallate] results in decreased expression of SLC41A2 mRNA (PMID 22079256)
- [potassium chromate(VI) co-treated with epigallocatechin gallate] results in decreased expression of SLC43A3 mRNA (PMID 22079256)
- [potassium chromate(VI) co-treated with epigallocatechin gallate] results in decreased expression of SLC46A3 mRNA (PMID 22079256)
- [potassium chromate(VI) co-treated with epigallocatechin gallate] results in decreased expression of SLC4A7 mRNA (PMID 22079256)
- [potassium chromate(VI) co-treated with epigallocatechin gallate] results in decreased expression of SLC50A1 mRNA (PMID 22079256)
- [potassium chromate(VI) co-treated with epigallocatechin gallate] results in decreased expression of SLC5A3 mRNA (PMID 22079256)
- [potassium chromate(VI) co-treated with epigallocatechin gallate] results in decreased expression of SLC5A6 mRNA (PMID 22079256)
- [potassium chromate(VI) co-treated with epigallocatechin gallate] results in decreased expression of SLC66A1LP mRNA (PMID 22079256)
- [potassium chromate(VI) co-treated with epigallocatechin gallate] results in increased expression of SLC6A13 mRNA (PMID 22079256)
- [potassium chromate(VI) co-treated with epigallocatechin gallate] results in decreased expression of SLC6A6 mRNA (PMID 22079256)
- [potassium chromate(VI) co-treated with epigallocatechin gallate] results in increased expression of SLC6A8 mRNA (PMID 22079256)
- [potassium chromate(VI) co-treated with epigallocatechin gallate] results in increased expression of SLC7A6OS mRNA (PMID 22079256)
- [potassium chromate(VI) co-treated with epigallocatechin gallate] results in decreased expression of SLCO3A1 mRNA (PMID 22079256)
- [potassium chromate(VI) co-treated with epigallocatechin gallate] results in decreased expression of SLMAP mRNA (PMID 22079256)
- [potassium chromate(VI) co-treated with epigallocatechin gallate] results in decreased expression of SLX4IP mRNA (PMID 22079256)
- [potassium chromate(VI) co-treated with epigallocatechin gallate] results in decreased expression of SLX9 mRNA (PMID 22079256)
- [potassium chromate(VI) co-treated with epigallocatechin gallate] results in decreased expression of SMAD1 mRNA (PMID 22079256)
- [potassium chromate(VI) co-treated with epigallocatechin gallate] results in decreased expression of SMAD3 mRNA (PMID 22079256)
- [potassium chromate(VI) co-treated with epigallocatechin gallate] results in decreased expression of SMAD6 mRNA (PMID 22079256)
- [potassium chromate(VI) co-treated with epigallocatechin gallate] results in decreased expression of SMARCA1 mRNA (PMID 22079256)
- [potassium chromate(VI) co-treated with epigallocatechin gallate] results in decreased expression of SMARCA2 mRNA (PMID 22079256)
- [potassium chromate(VI) co-treated with epigallocatechin gallate] results in decreased expression of SMARCAD1 mRNA (PMID 22079256)
- [potassium chromate(VI) co-treated with epigallocatechin gallate] results in decreased expression of SMARCAL1 mRNA (PMID 22079256)
- [potassium chromate(VI) co-treated with epigallocatechin gallate] results in decreased expression of SMARCB1 mRNA (PMID 22079256)
- [potassium chromate(VI) co-treated with epigallocatechin gallate] results in decreased expression of SMC2 mRNA (PMID 22079256)
- [potassium chromate(VI) co-treated with epigallocatechin gallate] results in decreased expression of SMC6 mRNA (PMID 22079256)
- [potassium chromate(VI) co-treated with epigallocatechin gallate] results in decreased expression of SMCO4 mRNA (PMID 22079256)
- [potassium chromate(VI) co-treated with epigallocatechin gallate] results in decreased expression of SMIM8 mRNA (PMID 22079256)
- [potassium chromate(VI) co-treated with epigallocatechin gallate] results in increased expression of SMOX mRNA (PMID 22079256)
- epigallocatechin gallate inhibits the reaction [potassium chromate(VI) results in decreased expression of SMUG1 mRNA] (PMID 22079256)
- [potassium chromate(VI) co-treated with epigallocatechin gallate] results in decreased expression of SMUG1 mRNA (PMID 22079256)
- [potassium chromate(VI) co-treated with epigallocatechin gallate] results in increased expression of SNAI1 mRNA (PMID 22079256)
- [potassium chromate(VI) co-treated with epigallocatechin gallate] results in decreased expression of SNAPIN mRNA (PMID 22079256)
- [potassium chromate(VI) co-treated with epigallocatechin gallate] results in increased expression of SNHG12 mRNA (PMID 22079256)
- [potassium chromate(VI) co-treated with epigallocatechin gallate] results in increased expression of SNHG29 mRNA (PMID 22079256)
- [potassium chromate(VI) co-treated with epigallocatechin gallate] results in increased expression of SNHG32 mRNA (PMID 22079256)
- [potassium chromate(VI) co-treated with epigallocatechin gallate] results in increased expression of SNIP1 mRNA (PMID 22079256)
- [potassium chromate(VI) co-treated with epigallocatechin gallate] results in increased expression of SNORA1 mRNA (PMID 22079256)
- [potassium chromate(VI) co-treated with epigallocatechin gallate] results in increased expression of SNORA14B mRNA (PMID 22079256)
- [potassium chromate(VI) co-treated with epigallocatechin gallate] results in increased expression of SNORA28 mRNA (PMID 22079256)
- [potassium chromate(VI) co-treated with epigallocatechin gallate] results in increased expression of SNORA29 mRNA (PMID 22079256)
- [potassium chromate(VI) co-treated with epigallocatechin gallate] results in increased expression of SNORA2A mRNA (PMID 22079256)
- [potassium chromate(VI) co-treated with epigallocatechin gallate] results in increased expression of SNORA33 mRNA (PMID 22079256)
- [potassium chromate(VI) co-treated with epigallocatechin gallate] results in increased expression of SNORA3B mRNA (PMID 22079256)
- [potassium chromate(VI) co-treated with epigallocatechin gallate] results in increased expression of SNORA41 mRNA (PMID 22079256)
- [potassium chromate(VI) co-treated with epigallocatechin gallate] results in increased expression of SNORA54 mRNA (PMID 22079256)
- [potassium chromate(VI) co-treated with epigallocatechin gallate] results in increased expression of SNORA55 mRNA (PMID 22079256)
- [potassium chromate(VI) co-treated with epigallocatechin gallate] results in increased expression of SNORA5A mRNA (PMID 22079256)
- [potassium chromate(VI) co-treated with epigallocatechin gallate] results in increased expression of SNORA5C mRNA (PMID 22079256)
- [potassium chromate(VI) co-treated with epigallocatechin gallate] results in increased expression of SNORA6 mRNA (PMID 22079256)
- [potassium chromate(VI) co-treated with epigallocatechin gallate] results in increased expression of SNORA60 mRNA (PMID 22079256)
- [potassium chromate(VI) co-treated with epigallocatechin gallate] results in increased expression of SNORA69 mRNA (PMID 22079256)
- [potassium chromate(VI) co-treated with epigallocatechin gallate] results in increased expression of SNORA74A mRNA (PMID 22079256)
- [potassium chromate(VI) co-treated with epigallocatechin gallate] results in increased expression of SNORA75 mRNA (PMID 22079256)
- [potassium chromate(VI) co-treated with epigallocatechin gallate] results in increased expression of SNORD12C mRNA (PMID 22079256)
- [potassium chromate(VI) co-treated with epigallocatechin gallate] results in increased expression of SNORD13P2 mRNA (PMID 22079256)
- [potassium chromate(VI) co-treated with epigallocatechin gallate] results in increased expression of SNORD15A mRNA (PMID 22079256)
- [potassium chromate(VI) co-treated with epigallocatechin gallate] results in increased expression of SNORD1A mRNA (PMID 22079256)
- [potassium chromate(VI) co-treated with epigallocatechin gallate] results in increased expression of SNORD20 mRNA (PMID 22079256)
- [potassium chromate(VI) co-treated with epigallocatechin gallate] results in increased expression of SNORD21 mRNA (PMID 22079256)
- [potassium chromate(VI) co-treated with epigallocatechin gallate] results in increased expression of SNORD28 mRNA (PMID 22079256)
- [potassium chromate(VI) co-treated with epigallocatechin gallate] results in increased expression of SNORD30 mRNA (PMID 22079256)
- [potassium chromate(VI) co-treated with epigallocatechin gallate] results in increased expression of SNORD38A mRNA (PMID 22079256)
- [potassium chromate(VI) co-treated with epigallocatechin gallate] results in increased expression of SNORD38B mRNA (PMID 22079256)
- [potassium chromate(VI) co-treated with epigallocatechin gallate] results in increased expression of SNORD42A mRNA (PMID 22079256)
- [potassium chromate(VI) co-treated with epigallocatechin gallate] results in increased expression of SNORD42B mRNA (PMID 22079256)
- [potassium chromate(VI) co-treated with epigallocatechin gallate] results in increased expression of SNORD43 mRNA (PMID 22079256)
- [potassium chromate(VI) co-treated with epigallocatechin gallate] results in increased expression of SNORD44 mRNA (PMID 22079256)
- [potassium chromate(VI) co-treated with epigallocatechin gallate] results in increased expression of SNORD45C mRNA (PMID 22079256)
- [potassium chromate(VI) co-treated with epigallocatechin gallate] results in increased expression of SNORD49A mRNA (PMID 22079256)
- [potassium chromate(VI) co-treated with epigallocatechin gallate] results in increased expression of SNORD49B mRNA (PMID 22079256)
- [potassium chromate(VI) co-treated with epigallocatechin gallate] results in increased expression of SNORD4A mRNA (PMID 22079256)
- [potassium chromate(VI) co-treated with epigallocatechin gallate] results in increased expression of SNORD4B mRNA (PMID 22079256)
- [potassium chromate(VI) co-treated with epigallocatechin gallate] results in increased expression of SNORD50A mRNA (PMID 22079256)
- [potassium chromate(VI) co-treated with epigallocatechin gallate] results in increased expression of SNORD50B mRNA (PMID 22079256)
- [potassium chromate(VI) co-treated with epigallocatechin gallate] results in increased expression of SNORD51 mRNA (PMID 22079256)
- [potassium chromate(VI) co-treated with epigallocatechin gallate] results in increased expression of SNORD53 mRNA (PMID 22079256)
- [potassium chromate(VI) co-treated with epigallocatechin gallate] results in increased expression of SNORD54 mRNA (PMID 22079256)
- [potassium chromate(VI) co-treated with epigallocatechin gallate] results in increased expression of SNORD55 mRNA (PMID 22079256)
- [potassium chromate(VI) co-treated with epigallocatechin gallate] results in increased expression of SNORD58A mRNA (PMID 22079256)
- [potassium chromate(VI) co-treated with epigallocatechin gallate] results in increased expression of SNORD6 mRNA (PMID 22079256)
- [potassium chromate(VI) co-treated with epigallocatechin gallate] results in increased expression of SNORD63 mRNA (PMID 22079256)
- [potassium chromate(VI) co-treated with epigallocatechin gallate] results in increased expression of SNORD73A mRNA (PMID 22079256)
- [potassium chromate(VI) co-treated with epigallocatechin gallate] results in increased expression of SNORD74 mRNA (PMID 22079256)
- [potassium chromate(VI) co-treated with epigallocatechin gallate] results in increased expression of SNORD75 mRNA (PMID 22079256)
- [potassium chromate(VI) co-treated with epigallocatechin gallate] results in increased expression of SNORD77 mRNA (PMID 22079256)
- [potassium chromate(VI) co-treated with epigallocatechin gallate] results in increased expression of SNORD78 mRNA (PMID 22079256)
- [potassium chromate(VI) co-treated with epigallocatechin gallate] results in increased expression of SNORD79 mRNA (PMID 22079256)
- [potassium chromate(VI) co-treated with epigallocatechin gallate] results in increased expression of SNORD82 mRNA (PMID 22079256)
